Organism: Helicobacter pylori (strain HPAG1)

Sub-pathway: D-glyceraldehyde 3-phosphate and beta-D-fructose 6-phosphate from D-ribose 5-phosphate and D-xylulose 5-phosphate (non-oxidative stage)
Step 2 of 3: Transaldolase, gene tal (HPAG1_1418), UniProt Q1CRD7, EC 2.2.1.2
  D-sedoheptulose 7-phosphate + D-glyceraldehyde 3-phosphate = D-erythrose 4-phosphate + beta-D-fructose 6-phosphate [RHEA:17053]
  Location: Cytoplasm
  Function: Transaldolase involved in the non-oxidative phase in the pentose phosphate pathway. Catalyzes the reversible conversion of sedoheptulose-7-phosphate and D-glyceraldehyde 3-phosphate into erythrose-4-phosphate and beta-D-fructose 6-phosphate. Transaldolase is important for the balance of metabolites in the pentose-phosphate pathway.
  Evidence for the pathway: by sequence model

Pathway: pentose phosphate pathway (carbohydrate degradation) in Helicobacter pylori (strain HPAG1).
